Curated chemical-gene interactions, Comparative Toxicogenomics Database
Organism: organism not stated

The compound results in decreased activity of protein:
- ADRA1A (PMID 10699651)

Compound: Moxisylyte (MeSH D013948)
